# PurR regulon

Organism: Anoxybacillus flavithermus WK1
Source: RegPrecise 3
Regulator type: Transcription factor
Regulation mode: repressor
Size: 19 genes in 6 operons
Method: comparative genomics reconstruction; positions are relative to the first gene's start codon

Regulated operons:
Operon pbuG
  Site: AAAAACGAACAAAA-(16)-AAATGTTCGTTATT at -175 (score 9.6)
  pbuG (Aflv_0226): Hypoxanthine/guanine permease PbuG
Operon Aflv_1375
  Site: TAACACGAACATTA-(16)-AAAAGATCGCTTTT at -105 (score 8.1)
  Aflv_1375: Uncharacterized FAD-dependent dehydrogenase
Operon purA
  Sites: GTATACGAATAAAA-(17)-AAATGTTCGGTTTT at -81 (score 8.9); AATAACAAACAAAC-(16)-TTTTATTGATTTTT at -68 (score 6.9)
  purA (Aflv_2841): Adenylosuccinate synthetase (EC 6.3.4.4)
Operon glyA
  Site: AAAGGCGAACAAAT-(17)-ATTTGTTCACTTTT at -97 (score 8.2)
  glyA (Aflv_2713): Serine hydroxymethyltransferase (EC 2.1.2.1)
Operon purE-purK-purB-purC-purS-purQ-purL-purF-purM-purN-purH-purD
  Sites: AAAATCCGAACATT-(17)-AAATGTTCGATTTT at -295 (score 7.1); AAATCCGAACATTA-(16)-AAATGTTCGATTTT at -294 (score 9.7)
  purE (Aflv_0228): Phosphoribosylaminoimidazole carboxylase catalytic subunit (EC 4.1.1.21)
  purK (Aflv_0229): Phosphoribosylaminoimidazole carboxylase ATPase subunit (EC 4.1.1.21)
  purB (Aflv_0230): Adenylosuccinate lyase (EC 4.3.2.2)
  purC (Aflv_0231): Phosphoribosylaminoimidazole-succinocarboxamide synthase (EC 6.3.2.6)
  purS (Aflv_0232): Phosphoribosylformylglycinamidine synthase, PurS subunit (EC 6.3.5.3)
  purQ (Aflv_0233): Phosphoribosylformylglycinamidine synthase, glutamine amidotransferase subunit (EC 6.3.5.3)
  purL (Aflv_0234): Phosphoribosylformylglycinamidine synthase, synthetase subunit (EC 6.3.5.3)
  purF (Aflv_0235): Amidophosphoribosyltransferase (EC 2.4.2.14)
  purM (Aflv_0236): Phosphoribosylformylglycinamidine cyclo-ligase (EC 6.3.3.1)
  purN (Aflv_0237): Phosphoribosylglycinamide formyltransferase (EC 2.1.2.2)
  purH (Aflv_0238): IMP cyclohydrolase (EC 3.5.4.10) / Phosphoribosylaminoimidazolecarboxamide formyltransferase (EC 2.1.2.3)
  purD (Aflv_0239): Phosphoribosylamine--glycine ligase (EC 6.3.4.13)
Operon gcvT-gcvPA-gcvPB
  Site: TTTTCCGAACATTT-(16)-AAATTTACGTGTTT at -404 (score 8)
  gcvT (Aflv_0915): Aminomethyltransferase (glycine cleavage system T protein) (EC 2.1.2.10)
  gcvPA (Aflv_0916): Glycine dehydrogenase [decarboxylating] (glycine cleavage system P1 protein) (EC 1.4.4.2)
  gcvPB (Aflv_0917): Glycine dehydrogenase [decarboxylating] (glycine cleavage system P2 protein) (EC 1.4.4.2)

Biological process: Purine metabolism
Effector: 5-phosphoribosyl 1-pyrophosphate
Regulator family: PurR
Regulator locus tag: Aflv_0040
Regulog: PurR - Bacillales
